SRY: innate immunity interactions
Curated in InnateDB. Organism: Homo sapiens.

SRY physically interacts with Nfkbib (physical interaction). electrophoretic mobility supershift assay, PMID 12475944